Reconstruction of metabolic pathway of Woesearchaeota in the central carbon (a) and comparison of genes relating to the ferredoxin-dependent pathways between organisms from oxic and anoxic biotopes (b)
Insights into the ecology, evolution, and metabolism of the widespread Woesearchaeotal lineages. Xiaobo Liu, et al. Microbiome. 2018;6:102. PMC5994134, F4

Reconstruction of metabolic pathway of Woesearchaeota in the central carbon (a) and comparison of genes relating to the ferredoxin-dependent pathways between organisms from oxic and anoxic biotopes (b). Metabolic predictions are mainly generated by referring to the interface KEGG and GenBank NCBI-nr database. Each subgroup of Woesearchaeota is depicted as a colored circle (see figure legend). Functional genes (abbreviation by referring to KEGG) encoding the relevant proteins/enzymes are labeled for each metabolic step where colored circles (that is, Woesearchaeotal subgroups) are depicted to show the potential functions of each subgroup if any. Solid arrows indicate the corresponding genes are detected for the pathways while dotted arrows indicate the corresponding genes miss from the pathways. Red “no entry” signs indicate the whole pathways missing. The crucial intermediates for methanogenesis are colored in green. All putative transporters and A-type ATPases are shown as well as secretory pathways (components of the Sec pathway) and predicted components of flagella (Additional file : Figure S4). Key metabolic predictions are supported by the gene information in Additional file : Dataset S4 and Fig. a. Abbreviations: THF, tetrahydrofuran; APS, adenosine 5′-phosphosulfate; PAPS, 3′-Phosphoadenosine-5′-phosphosulfate

Text mining of the figure suggests these Homo sapiens genes: CPA2, NAPA, COPA
